Klk6
Organism: Mus musculus

Ligands in cell-cell communication lists:
App (Amyloid-beta precursor protein): listed by Ding 2016
Col4a1 (Collagen alpha-1(IV) chain): listed by Ding 2016
Fga (Fibrinogen alpha chain): listed by Ding 2016
Fgb (Fibrinogen beta chain): listed by Ding 2016